MNXR195159: laccase

Reaction: 2,3-dihydroxybenzoate + O2 = Acceptor + 2 H2O
Not balanced or not checked.
Compounds:
- 2,3-dihydroxybenzoate (MNXM455; chebi:36654), C7H5O4, charge -1, SMILES O=C([O-])C1=C(O)C(O)=CC=C1
- O2 (MNXM735438; chebi:15379), O2, charge 0, SMILES O=O
- Acceptor (MNXM8975; keggC:C00028)
- H2O (WATER; mnx:WATER), H2O, charge 0, SMILES [H]O[H]
EC numbers: 1.10.3.2 (laccase)

The same reaction in each source database:
- SABIO-RK 15774: O2 + 2,3-Dihydroxybenzoate = 2 H2O + Oxidized donor
